# Cefonicid (INN)
KEGG drug D07644
Also called: Monocef (TN)

[Properties]
  Formula: C18H18N6O8S3
  Exact mass: 542.0348
  Mol weight: 542.57

[Efficacy]
  Antibacterial, Cell wall biosynthesis inhibitor

[Targets]
  penicillin binding protein

[Pathways of the targets]
  Peptidoglycan biosynthesis (ko00550)

[Class]
  Antibacterial
  DG01710  beta-Lactam antibiotic
  DG01714  Cephalosporin skeleton group
  DG01488  Cephem
  DG01775  Second-generation cephalosporin

[Classification]
  Anatomical Therapeutic Chemical (ATC) classification > J ANTIINFECTIVES FOR SYSTEMIC USE > J01 ANTIBACTERIALS FOR SYSTEMIC USE > J01D OTHER BETA-LACTAM ANTIBACTERIALS > J01DC Second-generation cephalosporins > J01DC06 Cefonicid
  Drug groups > Antibacterial > DG01710  beta-Lactam antibiotic > DG01714  Cephalosporin skeleton group > DG01488  Cephem > DG00562  Cefonicid
  Drug groups > Antibacterial > DG01775  Second-generation cephalosporin > DG00562  Cefonicid
  Antimicrobials > Antibacterials > Cell wall biosynthesis inhibitor, beta-lactam > Second-generation cephalosporin

[Comment]
  Same as: C06882
  ATC code: J01DC06
  Chemical structure group: DG00562

[Cross-references]
  CAS: 61270-58-4
  PubChem: 51091948
  ChEBI: 3491
  LigandBox: D07644
  NIKKAJI: J18.085H
